5-O-methyl-4-desmethyl-myricanol
Mus musculus, Comparative Toxicogenomics Database, MeSH C000604463

5-O-methyl-4-desmethyl-myricanol results in increased expression of protein:
- Ccn2 (PMID 26669109)

Effects on cell and tissue processes:
- 5-O-methyl-4-desmethyl-myricanol results in increased cell migration, in NIH 3T3 Cells (PMID 26669109)
- 5-O-methyl-4-desmethyl-myricanol results in increased cellular metabolic process, in NIH 3T3 Cells (PMID 26669109)
